# N1a-N1c:*+*-C1a+C1a:C2c-C2c
KEGG reaction class RC03390 (atom-type changes at the reaction centre, the different atoms and the matched atoms)

[Substrate-product pairs]
  Protein-L-arginine / Protein N(omega),N(omega)-dimethyl-L-arginine

[Reactions]
  2 S-Adenosyl-L-methionine + Protein-L-arginine <=> 2 S-Adenosyl-L-homocysteine + Protein N(omega),N(omega)-dimethyl-L-arginine (R11219)

[Orthologs]
  type I protein arginine methyltransferase [EC:2.1.1.319] (K05931)
  type I protein arginine methyltransferase [EC:2.1.1.319] (K11434)
  type I protein arginine methyltransferase [EC:2.1.1.319] (K11435)
  type I protein arginine methyltransferase [EC:2.1.1.319] (K11436)
  type I protein arginine methyltransferase [EC:2.1.1.319] (K11437)
  type I protein arginine methyltransferase [EC:2.1.1.319] (K11439)
